Organism: Homo sapiens
Location: Membrane; Single-pass type II membrane protein
General function: Involved in sugar binding
Specific function: Mediates the endocytosis of plasma glycoproteins to which the terminal sialic acid residue on their complex carbohydrate moieties has been removed. The receptor recognizes terminal galactose and N-acetylgalactosamine units. After ligand binding to the receptor, the resulting complex is internalized and transported to a sorting organelle, where receptor and ligand are disassociated. The receptor then returns to the cell membrane surface
Domains: Lectin_C (PF00059), Lectin_N (PF03954)

Associated metabolites
Calcium

Gene Ontology
Component: membrane; cell part
Function: carbohydrate binding; sugar binding; binding

References
PMID 19159218, PMID 15489334, PMID 16625196, PMID 16335952, PMID 11543633, PMID 3863106, PMID 1371982

Protein: Asialoglycoprotein receptor 2 (gene ASGR2, UniProt P07307, HMDBP02819, locus 17p); also called ASGP-R 2, ASGPR 2, C-type lectin domain family 4 member H2, HL-2, Hepatic lectin H2